Data on one enzyme class from the literature (BRENDA) (part 1 of 3)
Reaction: ATP + 1-phosphatidyl-1D-myo-inositol 5-phosphate = ADP + 1-phosphatidyl-1D-myo-inositol 4,5-bisphosphate

Rameh, L.E.; Tolias, K.F.; Duckworth, B.C.; Cantley, L.C. A new pathway for synthesis of phosphatidylinositol-4,5-bisphosphate (1997), Nature, 390, 192-196.
Organisms: Homo sapiens
Natural substrates and products: ATP + 1-phosphatidyl-1D-myo-inositol 5-phosphate -> ADP + 1-phosphatidyl-1D-myo-inositol 4,5-bisphosphate
Substrates and products: ATP + 1-phosphatidyl-1D-myo-inositol 3-phosphate -> ADP + 1-phosphatidyl-1D-myo-inositol 3,4-bisphosphate (poor substrate compared to 1-phosphatidyl-1D-myo-inositol 5-phosphate); ATP + 1-phosphatidyl-1D-myo-inositol 5-phosphate -> ADP + 1-phosphatidyl-1D-myo-inositol 4,5-bisphosphate (phosphorylation at the D-4 position); ATP + dipalmitoyl-phosphatidyl-1D-myo-inositol 5-phosphate -> ADP + dipalmitoyl-phosphatidyl-1D-myo-inositol 4,5-bisphosphate
Source tissue: erythrocyte

Itoh, T.; Ijuin, T.; Takenawa, T. A novel phosphatidylinositol-5-phosphate 4-kinase (phosphatidylinositol-phosphate kinase IIgamma) is phosphorylated in the endoplasmic reticulum in response to mitogenic signals (1998), J. Biol. Chem., 273, 20292-20299.
Organisms: Rattus norvegicus
Natural substrates and products: ATP + 1-phosphatidyl-1D-myo-inositol 5-phosphate -> ADP + 1-phosphatidyl-1D-myo-inositol 4,5-bisphosphate (the enzyme may have an important role in synthesis of phosphatidylinositol bisphosphate in the endoplasmic reticulum)
Substrates and products: ATP + 1-phosphatidyl-1D-myo-inositol 5-phosphate -> ADP + 1-phosphatidyl-1D-myo-inositol 4,5-bisphosphate
Localisation: endoplasmic reticulum
Source tissue: brain; fibroblast; kidney; PC-12 cell
Post-translational modification: phosphoprotein (enzyme PIPKIIgamma is phosphorylated in vivo. Phosphorylation is induced by treatment of mitogens such as serum and epidermal growth factor)
Cloning: overexpression in COS-7 cells

Carricaburu, V.; Lamia, K.A.; Lo, E.; Favereaux, L.; Payrastre, B.; Cantley, L.C.; Rameh, L.E. The phosphatidylinositol (PI)-5-phosphate 4-kinase type II enzyme controls insulin signaling by regulating PI-3,4,5-trisphosphate degradation (2003), Proc. Natl. Acad. Sci. USA, 100, 9867-9872.
Organisms: Homo sapiens
Natural substrates and products: ATP + 1-phosphatidyl-1D-myo-inositol 5-phosphate -> ADP + 1-phosphatidyl-1D-myo-inositol 4,5-bisphosphate; although PIP4K II generates PI-4,5-P2, a substrate for PI3K, expression of this enzyme reduces rather than increases phosphatidylinositol-3,4,5-trisphosphate (PI-3,4,5-P3) levels in cells stimulated with insulin or cells expressing activated PI3K, this reduction in PI-3,4,5-P3 levels results in decreased activation of the downstream protein kinase Akt/PKB, expression of IpgD, a bacterial phosphatase that converts PI-4,5-P2 to PI-5-P, results in Akt activation, and this effect is partially reversed by PIP4K IIbeta, PIP4K IIbeta expression does not impair insulin-dependent association of PI3K with insulin receptor substrate 1 IRS1 but abbreviates Akt activation, indicating that PIP4K II regulates PI-3,4,5-P3 degradation rather than synthesis
Cofactors: ATP
Metals and ions: Mg2+
Cloning: isozyme PIP4K IIbeta, functional expression in enzyme-deficient CHO-IR cells

Hinchliffe, K.A.; Irvine, R.F. Regulation of type II PIP kinase by PKD phosphorylation (2006), Cell. Signal., 18, 1906-1913.
Organisms: Sus scrofa
Natural substrates and products: ATP + 1-phosphatidyl-1D-myo-inositol 5-phosphate -> ADP + 1-phosphatidyl-1D-myo-inositol 4,5-bisphosphate (type II PIP kinases are physiological targets for protein kinase D phosphorylation. This modification is likely to regulate inositol lipid turnover by inhibition of these lipid kinases)
Substrates and products: ATP + 1-phosphatidyl-1D-myo-inositol 5-phosphate -> ADP + 1-phosphatidyl-1D-myo-inositol 4,5-bisphosphate
Source tissue: blood platelet
Post-translational modification: phosphoprotein (phosphorylation of T376 in living cells)

Clarke, J.H.; Emson, P.C.; Irvine, R.F. Localization of Phosphatidylinositol phosphate Kinase II gamma in kidney to a membrane trafficking compartment within specialized cells of the nephron (2008), Am. J. Physiol. Renal Physiol., 295, F1422-1430.
Organisms: Homo sapiens, Mus musculus
Natural substrates and products: ATP + 1-phosphatidyl-1D-myo-inositol 5-phosphate => ADP + 1-phosphatidyl-1D-myo-inositol 4,5-bisphosphate [Mus musculus, Homo sapiens]
Cofactors: ATP [Mus musculus]
Specific activity: Bacterially-expressed recombinant PIP4Kgamma is completely inactive, but does have the ability to associate with active PIP4Kalpha in vitro. [Homo sapiens]
Localisation: Golgi apparatus (partial Golgi localization, primarily the matrix of the cis-Golgi) [Mus musculus]
Source tissue: brain (high mRNA expression) [Mus musculus]; epithelial cell (restricted expression in the thick ascending limb of the loop of Henle and in the intercalated cells of the collecting duct) [Mus musculus]; heart (high mRNA expression) [Mus musculus]; heart (PIP4Kgamma in heart run predominantly as a 40 kDa band, suggesting that processing of this isoform occurs.) [Mus musculus]; HEK-293 cell [Homo sapiens]; HeLa cell [Homo sapiens]; kidney (cortex and outer medulla, regulation of vesicular transport in specialized kidney epithelial cells) [Mus musculus]; ovary [Mus musculus]; testis (high mRNA expression) [Mus musculus]
Post-translational modification: phosphoprotein [Mus musculus]
Molecular weight: 47000 Da (predicted) [Homo sapiens]; 47000 Da (predicted and confirmed by western blotting, represents the phosphorylated form of mature PIP4Kgamma) [Mus musculus]
Cloning: PIP5K2 genes are amplified from a whole human brain marathon-ready cDNA library using gene-specific primers. Recombinant protein is expressed from Escherichia coli harbouring PIP5K2s in pET-32a. PCR products are cloned, via incorporated HindIII and BamHI restriction sites, into appropriate plasmid vectors. HeLa, HEK 293, COS-7 and NRK cells are transiently transfected with plasmid constructs. [Homo sapiens]
Purification: By using TALON metal affinity resin. [Homo sapiens]

Richardson, J.P.; Wang, M.; Clarke, J.H.; Patel, K.J.; Irvine, R.F. Genomic tagging of endogenous type IIbeta phosphatidylinositol 5-phosphate 4-kinase in DT40 cells reveals a nuclear localization (2007), Cell. Signal., 19, 1309-1314.
Organisms: Gallus gallus, Homo sapiens
Natural substrates and products: ATP + 1-phosphatidyl-1D-myo-inositol 4-phosphate <=> ADP + 1-phosphatidyl-1D-myo-inositol 4,5-bisphosphate (5' phosphorylation) [Gallus gallus, Homo sapiens]
Cofactors: ATP [Gallus gallus, Homo sapiens]
Specific activity: In three independent experiments, the ratio (tagged cells to wild-type) of immunoprecipitated enzyme activity, quantified by densitometry or by scintillation counting, is 2.37 +/-0.27 [Gallus gallus, Homo sapiens]
Localisation: cytoplasm (small amount, it is unclear how much of PIPkin II in the cytoplasmic fraction can be accounted for by nuclear disintegration or by leakage of PIPkinIIbeta during the fractionation.) [Homo sapiens]; cytoplasm (small amount, it is unclear how much of PIPkin IIbeta in the cytoplasmic fraction can be accounted for by nuclear disintegration or by leakage of PIPkinIIbeta during the fractionation.) [Gallus gallus]; nucleus [Gallus gallus, Homo sapiens]
Source tissue: cell culture (DT40 cell from chicken, that expresses active PIPkin IIbetA tagged at the C-terminus of Hef, a protein component of the Fanconi anemia-related tumor-suppressor complex.) [Gallus gallus, Homo sapiens]
Variants: E300D (Site-directed mutagenesis is performed on the human Type IIbeta PIPkin cloned into pEGFP-C1 using the QuikChange mutagenesis method, to introduce an Glu300Asp amino acid substitution into the human nuclear localisation sequence producing the equivalent chicken sequence.) [Gallus gallus, Homo sapiens]
Molecular weight: 53000 Da (FLAG-(His6)2 tagged PIPkin IIbeta, confirmed by western blotting) [Gallus gallus, Homo sapiens]
pH optimum: 7.4 (assay at) [Gallus gallus, Homo sapiens]
Temperature optimum: 30 °C (assay at) [Gallus gallus, Homo sapiens]
Cloning: The last 2.6 kbp of the human PIPkin IIbeta gene and the following 3.6 kbp are cloned and inserted into a plasmid which placed a FLAG-(His6)2 double-tag, followed by a puromycin selection cassette between them. Transfection of this into DT40 cells followed by puromycin selection produces cells which have the tag attached to the C-terminus of the protein when expressed by one of the two alleles. Experiments are conducted on one clonal line derived from this procedure calling JPR3. Successful integration of the tag at the correct genomic location was confirmed by PCR analysis. [Gallus gallus, Homo sapiens]
Purification: affinity purification of FLAG-His6 tagged proteins using TALON beads [Gallus gallus, Homo sapiens]

Clarke, J.; Irvine, R. The activity, evolution and association of phosphatidylinositol 5-phosphate 4-kinases (2012), Adv. Biol. Regul., 52, 40-45.
Organisms: Mammalia
Natural substrates and products: ATP + 1-phosphatidyl-1D-myo-inositol 5-phosphate -> ADP + 1-phosphatidyl-1D-myo-inositol 4,5-bisphosphate
Cofactors: ATP
Metals and ions: Mg2+ (required)
Function: evolution (PI5P4Kalpha is present in all vertebrates, and a few organisms are missing either beta or gamma. Several key structural differences between the three mammalian PI5P4Ks largely account for their different activities, e.g. a glycine-rich loop supposed to be involved with substrate interaction)
Localisation: cytosol (recombinantly expressed PI5P4Kalpha); membrane (PI5P4Kalpha is membrane-bound in DT40 cells with a significant amount of endogenous PI5P4Kalpha in the nucleus); analysis of subcellular localization of native and recombinant isozyme PI5P4Kalpha, overview; nucleus (PI5P4Kalpha is membrane-bound in DT40 cells with a significant amount of endogenous PI5P4Kalpha in the nucleus)
Source tissue: DT-40 cell
Cloning: PI5P4Kalpha is predominantly in the cytoplasm, principally cytosolic, when recombinantly expressed

Kouchi, Z.; Fujiwara, Y.; Yamaguchi, H.; Nakamura, Y.; Fukami, K. Phosphatidylinositol 5-phosphate 4-kinase type II beta is required for vitamin D receptor-dependent E-cadherin expression in SW480 cells (2011), Biochem. Biophys. Res. Commun., 408, 523-529.
Organisms: Homo sapiens
Natural substrates and products: ATP + 1-phosphatidyl-1D-myo-inositol 5-phosphate -> ADP + 1-phosphatidyl-1D-myo-inositol 4,5-bisphosphate
Cofactors: ATP
Metals and ions: Mg2+ (required)
Function: malfunction (phosphatidylinositol-5-phosphate 4-kinase type II beta knockdown inhibits E-cadherin upregulation induced by the vitamin D3 metabolite 1alpha,25(OH)2D3, while phosphatidylinositol-5-phosphate 4-kinase type II alpha does not); physiological function (the enzyme is required for vitamin D receptor-mediated E-cadherin induction in SW480-ADH cells expressing the vitamin D receptor. The enzyme is also involved in the suppression of the cell motility induced by 1alpha,25-dihydroxyvitamin D3, PIPKIIbeta inhibits the migratory activity of SW480-ADH cells. PIPKIIbeta-mediated phosphatidylinositol-4,5-bisphosphate signaling is important for E-cadherin upregulation and inhibition of cellular motility induced by vitamin D receptor activation. PIPKIIbeta but not PIPKIIalpha promotes E-cadherin upregulation in the presence of 1alpha,25(OH)2D3, overview)
Localisation: cytosol (PIPKIIbeta and PIPKIIalpha); nucleus (PIPKIIbeta); plasma membrane
Source tissue: colonic cancer cell; SW-480 cell
Variants: PIPKIIbeta knockdown
Cloning: expression of EGFP-tagged isozymes PIPKIIbeta and PIPKIIalpha in SW480-ADH cells cytosol and nucleus or cytosol, respectively
Application: medicine (phosphatidylinositol-5-phosphate 4-kinase type II beta might be an effective therapeutic target for preventing of colon cancer progression)

Bultsma, Y.; Keune, W.J.; Divecha, N. PIP4Kbeta interacts with and modulates nuclear localization of the high-activity PtdIns5P-4-kinase isoform PIP4Kalpha (2010), Biochem. J., 430, 223-235.
Organisms: Homo sapiens, Rattus norvegicus
Natural substrates and products: ATP + 1-phosphatidyl-1D-myo-inositol 5-phosphate -> ADP + 1-phosphatidyl-1D-myo-inositol 4,5-bisphosphate [Homo sapiens, Rattus norvegicus]; isozyme PIP4Kbeta interacts in vitro and in vivo with the PIP4Kalpha isoform. PIP4Kbeta has 2000fold less activity towards 1-phosphatidyl-1D-myo-inositol 5-phosphate compared with PIP4Kalpha, the majority of enzyme activity associated with PIP4Kbeta comes from its interaction with PIP4Kalpha [Homo sapiens, Rattus norvegicus]
Cofactors: ATP [Homo sapiens, Rattus norvegicus]
Metals and ions: Mg2+ (required) [Homo sapiens, Rattus norvegicus]
Function: physiological function (isozyme PIP4Kalpha affects the ubiquitination of isozyme PIP4Kbeta by the SPOP-CUL3 complex. Isozyme PIP4Kbeta can modulate the nuclear localization of isozyme PIP4Kalpha, and isozyme PIP4Kalpha has a role in regulating isozyme PIP4Kbeta functions) [Homo sapiens, Rattus norvegicus]
Localisation: cytosol [Homo sapiens]; cytosol (PIPKIIbeta and PIPKIIalpha) [Rattus norvegicus]; nucleus (isozyme PIP4Kbeta can modulate the nuclear localization of isozyme PIP4Kalpha) [Homo sapiens, Rattus norvegicus]; plasma membrane [Homo sapiens, Rattus norvegicus]
Variants: isozymes PIPKalpha and PIP4Kbeta inactivation by specific RNAi. Overexpression of PIP4Kalpha leads to a dramatic increase in PIP4K activity, that is not present when wild-type PIP4Kbeta kinase is expressed [Homo sapiens]; knockdown of both isozymes, enzyme activity associated with kinase-inactive Myc-PIP4Kbeta is reduced to 24% compared with that associated with the active Myc-PIP4Kbeta [Rattus norvegicus]
Subunits: homodimer (2 * 49000, recombinant isozyme PIP4Kbeta, SDS-PAGE, and crystal structure of isozyme PIP4Kbeta) [Homo sapiens]; homodimer (crystal structure of isozyme PIP4Kbeta) [Rattus norvegicus]
Molecular weight: 49000 Da (2 * 49000, recombinant isozyme PIP4Kbeta, SDS-PAGE, and crystal structure of isozyme PIP4Kbeta) [Homo sapiens]; 97000 Da (recombinant isozyme PIP4Kbeta) [Homo sapiens]
Cloning: recombinant expression of GST-tagged isozymes and of HA-tagged isozymes in HEK-293 cells [Homo sapiens]; recombinant expression of Myc-tagged isozymes, co-expression of the wild-type PIP4Kalpha isozyme suppresses ubiquitination of isozyme PIP4Kbeta [Rattus norvegicus]
Purification: recombinant GST-tagged isozymes by glutathione affinity chromatography, recombinant HA-tagged isozymes by affinity chromatography from HEK-293 cells [Homo sapiens]; recombinant Myc-tagged isozymes by affinity chromatography [Rattus norvegicus]

Huang, Z.; Anderson, R.E.; Cao, W.; Wiechmann, A.F.; Rajala, R.V. Light-induced tyrosine phosphorylation of rod outer segment membrane proteins regulate the translocation, membrane binding and activation of type II alpha phosphatidylinositol-5-phosphate 4-kinase (2011), Neurochem. Res., 36, 627-635.
Organisms: Mus musculus, Rattus norvegicus, Rattus norvegicus Sprague-Dawley
Natural substrates and products: ATP + 1-phosphatidyl-1D-myo-inositol 5-phosphate -> ADP + 1-phosphatidyl-1D-myo-inositol 4,5-bisphosphate [Mus musculus, Rattus norvegicus, Rattus norvegicus Sprague-Dawley]
Cofactors: ATP [Mus musculus, Rattus norvegicus]
Metals and ions: Mg2+ (required) [Mus musculus, Rattus norvegicus]
Function: evolution (two subfamilies of phosphatidylinositol 5-phosphate 4-kinase kinases produce 1-phosphatidyl-1D-myo-inositol 4,5-bisphosphate from independent pools of substrates. In addition, type I and II subfamilies of PIPK can localize in different subcellular compartments and are involved in the synthesis of 1-phosphatidyl-1D-myo-inositol 4,5-bisphosphate in distinct sites within cell) [Mus musculus]; evolution (two subfamilies of phosphatidylinositol 5-phosphate 4-kinases produce 1-phosphatidyl-1D-myo-inositol 4,5-bisphosphate from independent pools of substrates. In addition, type I and II subfamilies of PIPK can localize in different subcellular compartments and are involved in the synthesis of 1-phosphatidyl-1D-myo-inositol 4,5-bisphosphate in distinct sites within cell) [Rattus norvegicus]; physiological function (greater type II alpha PIP kinase activity in the light-adapted rod outer segment membrane results from light-driven translocation of PIPKIIalpha from the rod inner segment to rod outer segment, and subsequent binding to the rod outer segment membrane, thus improving access of the kinase to its lipid substrates. Light-induced tyrosine phosphorylation of rod outer segment membrane proteins regulate the translocation, membrane binding and activation of type II alpha phosphatidylinositol-5-phosphate 4-kinase) [Mus musculus, Rattus norvegicus]
Localisation: photoreceptor inner segment [Rattus norvegicus]; photoreceptor outer segment [Mus musculus, Rattus norvegicus]; photoreceptor outer segment membrane [Mus musculus, Rattus norvegicus]
Source tissue: eye [Mus musculus, Rattus norvegicus]; light-driven translocation of PIPKIIalpha from the rod inner segment to rod outer segment, and subsequent binding to the ROS membrane [Mus musculus, Rattus norvegicus]; photoreceptor cell (quantitative real-time PCR enzyme expression analysis) [Mus musculus]; retina [Rattus norvegicus]; retina (quantitative real-time PCR enzyme expression analysis) [Mus musculus]; retinal rod (inner segment) [Mus musculus]
Cloning: quantitative real-time PCR expression analysis, expression of isozyme PIPKIIalpha in Xenopus laevis oocytes [Mus musculus]

Davis, M.I.; Sasaki, A.T.; Shen, M.; Emerling, B.M.; Thorne, N.; Michael, S.; Pragani, R.; Boxer, M.; Sumita, K.; Takeuchi, K.; Auld, D.S.; Li, Z.; Cantley, L.C.; Simeonov, A. A homogeneous, high-throughput assay for phosphatidylinositol 5-phosphate 4-kinase with a novel, rapid substrate preparation (2013), PLoS ONE, 8, e54127.
Organisms: Homo sapiens
Natural substrates and products: ATP + 1-phosphatidyl-1D-myo-inositol 5-phosphate -> ADP + 1-phosphatidyl-1D-myo-inositol 4,5-bisphosphate
Cofactors: ATP
Metals and ions: Mg2+ (required)
Inhibitors (-): (2E)-2-(3,4-dihydroxybenzoyl)-3-(3,4-dihydroxyphenyl)prop-2-enenitrile; (2E)-2-(3,4-dihydroxybenzoyl)-3-(4-hydroxy-3-iodo-5-methoxyphenyl)prop-2-enenitrile; (3E)-5-amino-3-[(2Z)-1-cyano-2-(3H-indol-3-ylidene)ethylidene]-2,3-dihydro-1H-pyrazole-4-carbonitrile; (3Z)-2-amino-4-(3,4,5-trihydroxyphenyl)buta-1,3-diene-1,1,3-tricarbonitrile; high-throughput inhibitor screening method, counterscreen assay and ATP competition assay, overview; tyrphostin (ATP-competitive inhibitors, i.e. tyrosine phosphorylation inhibitors, of isozyme PI5P4Kalpha); tyrphostin 23; tyrphostin 47; tyrphostin AG 1478; tyrphostin AG 490; tyrphostin AG 494; tyrphostin AG 537; tyrphostin AG 555; tyrphostin AG 698; tyrphostin AG 808
IC50: 0.001 mM for tyrphostin (pH 7.4, 22°C, isozyme PI5P4Kalpha); 0.002 mM for (2E)-2-(3,4-dihydroxybenzoyl)-3-(4-hydroxy-3-iodo-5-methoxyphenyl)prop-2-enenitrile (pH 7.4, 22°C, isozyme PI5P4Kalpha); 0.005 mM for (3Z)-2-amino-4-(3,4,5-trihydroxyphenyl)buta-1,3-diene-1,1,3-tricarbonitrile (pH 7.4, 22°C, isozyme PI5P4Kalpha); 0.013 mM for (3E)-5-amino-3-[(2Z)-1-cyano-2-(3H-indol-3-ylidene)ethylidene]-2,3-dihydro-1H-pyrazole-4-carbonitrile (pH 7.4, 22°C, isozyme PI5P4Kalpha); 0.014 mM for (2E)-2-(3,4-dihydroxybenzoyl)-3-(3,4-dihydroxyphenyl)prop-2-enenitrile (pH 7.4, 22°C, isozyme PI5P4Kalpha); 0.018 mM for tyrphostin AG 808 (pH 7.4, 22°C, isozyme PI5P4Kalpha); 0.02 mM for tyrphostin 47 (pH 7.4, 22°C, isozyme PI5P4Kalpha); 0.032 mM for tyrphostin AG 537 (pH 7.4, 22°C, isozyme PI5P4Kalpha); 0.045 mM for tyrphostin 23 (pH 7.4, 22°C, isozyme PI5P4Kalpha); 0.05 mM for tyrphostin AG 698 (pH 7.4, 22°C, isozyme PI5P4Kalpha); 0.055 mM for tyrphostin AG 555 (pH 7.4, 22°C, isozyme PI5P4Kalpha); 0.089 mM for tyrphostin AG 494 (pH 7.4, 22°C, isozyme PI5P4Kalpha); 0.089 mM for tyrphostin AG 490 (pH 7.4, 22°C, isozyme PI5P4Kalpha); 0.1 mM for tyrphostin AG 1478 (pH 7.4, 22°C, isozyme PI5P4Kalpha)
pH optimum: 7.4 (assay at)
Temperature optimum: 22 °C (assay at room temperature)

Bulley, S.J.; Clarke, J.H.; Droubi, A.; Giudici, M.L.; Irvine, R.F. Exploring phosphatidylinositol 5-phosphate 4-kinase function (2015), Adv. Biol. Regul., 57, 193-202.
Organisms: Homo sapiens
Natural substrates and products: ATP + 1-phosphatidyl-1D-myo-inositol 5-phosphate -> ADP + 1-phosphatidyl-1D-myo-inositol 4,5-bisphosphate
Localisation: cytoplasm (isoform PI5P4Kalpha and PI5P4Kbeta); vesicle (isoform PI5P4Kgamma)

Voss, M.D.; Czechtizky, W.; Li, Z.; Rudolph, C.; Petry, S.; Brummerhop, H.; Langer, T.; Schiffer, A.; Schaefer, H.L. Discovery and pharmacological characterization of a novel small molecule inhibitor of phosphatidylinositol-5-phosphate 4-kinase, type II, beta (2014), Biochem. Biophys. Res. Commun., 449, 327-331.
Organisms: Homo sapiens
Natural substrates and products: ATP + 1-phosphatidyl-1D-myo-inositol 5-phosphate -> ADP + 1-phosphatidyl-1D-myo-inositol 4,5-bisphosphate
Inhibitors (-): 2,4-diamino-N-[3-(trifluoromethyl)phenyl]pyrimidine-5-carboxamide; 3-(trifluoromethyl)phenyl 4-amino-2-(4,4-dimethyl-2-oxoimidazolidin-1-yl)pyrimidine-5-carboxylate; 4-amino-2-(4,4-dimethyl-2-oxoimidazolidin-1-yl)-N-(3-phenoxyphenyl)pyrimidine-5-carboxamide; 4-amino-2-(4,4-dimethyl-2-oxoimidazolidin-1-yl)-N-methyl-N-[3-(trifluoromethyl)phenyl]pyrimidine-5-carboxamide; 4-amino-2-(4,4-dimethyl-2-oxoimidazolidin-1-yl)-N-[3-(2,2,2-trifluoroethoxy)phenyl]pyrimidine-5-carboxamide; 4-amino-2-(4,4-dimethyl-2-oxoimidazolidin-1-yl)-N-[4-methyl-3-(trifluoromethyl)phenyl]pyrimidine-5-carboxamide; 4-amino-2-(benzylamino)-N-[3-(trifluoromethyl)phenyl]pyrimidine-5-carboxamide; 4-amino-2-(dimethylamino)-N-[3-(trifluoromethyl)phenyl]pyrimidine-5-carboxamide; 4-amino-2-(methylsulfanyl)-N-[3-(trifluoromethyl)phenyl]pyrimidine-5-carboxamide; 4-amino-2-(piperidin-1-yl)-N-[3-(trifluoromethyl)phenyl]pyrimidine-5-carboxamide; 4-amino-2-hydroxy-N-[3-(trifluoromethyl)phenyl]pyrimidine-5-carboxamide; 4-amino-2-methoxy-N-[3-(trifluoromethyl)phenyl]pyrimidine-5-carboxamide; 4-amino-2-[(2,2-dimethylpropyl)amino]-N-[3-(trifluoromethyl)phenyl]pyrimidine-5-carboxamide; 4-amino-2-[(tert-butylcarbamoyl)amino]-N-[3-(trifluoromethyl)phenyl]pyrimidine-5-carboxamide; 4-amino-2-[[(1-methyl-1H-pyrazol-5-yl)methyl]amino]-N-[3-(trifluoromethyl)phenyl]pyrimidine-5-carboxamide; 4-amino-N-(1,3-benzothiazol-5-yl)-2-(4,4-dimethyl-2-oxoimidazolidin-1-yl)pyrimidine-5-carboxamide; 4-amino-N-(1-benzothiophen-5-yl)-2-(4,4-dimethyl-2-oxoimidazolidin-1-yl)pyrimidine-5-carboxamide; 4-amino-N-[3-(trifluoromethyl)phenyl]-2-(3,4,4-trimethyl-2-oxoimidazolidin-1-yl)pyrimidine-5-carboxamide; 4-amino-N-[3-(trifluoromethyl)phenyl]pyrimidine-5-carboxamide; SAR088
IC50: 0.0038 mM for SAR088 (at pH 7.4 and 26°C); 0.0041 mM for 4-amino-2-[[(1-methyl-1H-pyrazol-5-yl)methyl]amino]-N-[3-(trifluoromethyl)phenyl]pyrimidine-5-carboxamide (at pH 7.4 and 26°C); 0.0054 mM for 4-amino-2-(4,4-dimethyl-2-oxoimidazolidin-1-yl)-N-(3-phenoxyphenyl)pyrimidine-5-carboxamide (at pH 7.4 and 26°C); 0.008 mM for 4-amino-2-[(2,2-dimethylpropyl)amino]-N-[3-(trifluoromethyl)phenyl]pyrimidine-5-carboxamide (at pH 7.4 and 26°C); 0.0081 mM for 4-amino-2-(4,4-dimethyl-2-oxoimidazolidin-1-yl)-N-[3-(2,2,2-trifluoroethoxy)phenyl]pyrimidine-5-carboxamide (at pH 7.4 and 26°C); 0.013 mM for 4-amino-2-(4,4-dimethyl-2-oxoimidazolidin-1-yl)-N-[4-methyl-3-(trifluoromethyl)phenyl]pyrimidine-5-carboxamide (at pH 7.4 and 26°C); 0.013 mM for 4-amino-N-(1-benzothiophen-5-yl)-2-(4,4-dimethyl-2-oxoimidazolidin-1-yl)pyrimidine-5-carboxamide (at pH 7.4 and 26°C); 0.025 mM for 4-amino-N-(1,3-benzothiazol-5-yl)-2-(4,4-dimethyl-2-oxoimidazolidin-1-yl)pyrimidine-5-carboxamide (at pH 7.4 and 26°C); 0.025 mM for 4-amino-2-(benzylamino)-N-[3-(trifluoromethyl)phenyl]pyrimidine-5-carboxamide (at pH 7.4 and 26°C); 0.03 mM for 3-(trifluoromethyl)phenyl 4-amino-2-(4,4-dimethyl-2-oxoimidazolidin-1-yl)pyrimidine-5-carboxylate (IC50 above 0.03 mM, at pH 7.4 and 26°C); 0.03 mM for 4-amino-2-(4,4-dimethyl-2-oxoimidazolidin-1-yl)-N-methyl-N-[3-(trifluoromethyl)phenyl]pyrimidine-5-carboxamide (IC50 above 0.03 mM, at pH 7.4 and 26°C); 0.03 mM for 2,4-diamino-N-[3-(trifluoromethyl)phenyl]pyrimidine-5-carboxamide (IC50 above 0.03 mM, at pH 7.4 and 26°C); 0.03 mM for 4-amino-2-(dimethylamino)-N-[3-(trifluoromethyl)phenyl]pyrimidine-5-carboxamide (IC50 above 0.03 mM, at pH 7.4 and 26°C); 0.03 mM for 4-amino-2-[(tert-butylcarbamoyl)amino]-N-[3-(trifluoromethyl)phenyl]pyrimidine-5-carboxamide (IC50 above 0.03 mM, at pH 7.4 and 26°C); 0.03 mM for 4-amino-N-[3-(trifluoromethyl)phenyl]-2-(3,4,4-trimethyl-2-oxoimidazolidin-1-yl)pyrimidine-5-carboxamide (IC50 above 0.03 mM, at pH 7.4 and 26°C); 0.03 mM for 4-amino-N-[3-(trifluoromethyl)phenyl]pyrimidine-5-carboxamide (IC50 above 0.03 mM, at pH 7.4 and 26°C); 0.03 mM for 4-amino-2-hydroxy-N-[3-(trifluoromethyl)phenyl]pyrimidine-5-carboxamide (IC50 above 0.03 mM, at pH 7.4 and 26°C); 0.03 mM for 4-amino-2-methoxy-N-[3-(trifluoromethyl)phenyl]pyrimidine-5-carboxamide (IC50 above 0.03 mM, at pH 7.4 and 26°C); 0.03 mM for 4-amino-2-(piperidin-1-yl)-N-[3-(trifluoromethyl)phenyl]pyrimidine-5-carboxamide (IC50 above 0.03 mM, at pH 7.4 and 26°C); 0.03 mM for 4-amino-2-(methylsulfanyl)-N-[3-(trifluoromethyl)phenyl]pyrimidine-5-carboxamide (IC50 above 0.03 mM, at pH 7.4 and 26°C)
Function: physiological function (the enzyme isoform PIP5K2B is linked to the pathogenesis of obesity, insulin resistance and diabetes)
Cloning: expressed in Escherichia coli BL21(DE3/pLysS) cells

Clarke, J.H.; Irvine, R.F. Evolutionarily conserved structural changes in phosphatidylinositol 5-phosphate 4-kinase (PI5P4K) isoforms are responsible for differences in enzyme activity and localization (2013), Biochem. J., 454, 49-57.
Organisms: Homo sapiens
Natural substrates and products: ATP + 1-phosphatidyl-1D-myo-inositol 5-phosphate -> ADP + 1-phosphatidyl-1D-myo-inositol 4,5-bisphosphate
KM: 0.00394 mM for ATP (isoform PI5P4Kalpha, at pH 7.4 and 22°C); 0.00394 mM for ATP (isoform PI5P4Kalpha, at pH 7.4 and 30°C); 0.06705 mM for ATP (isoform PI5P4Kbeta, at pH 7.4 and 22°C); 0.06705 mM for ATP (isoform PI5P4Kbeta, at pH 7.4 and 30°C); 0.09418 mM for ATP (isoform PI5P4Kgamma, at pH 7.4 and 22°C); 0.09418 mM for ATP (isoform PI5P4Kgamma, at pH 7.4 and 30°C)
kcat: 0.00000572 s-1 for ATP (isoform PI5P4Kgamma, at pH 7.4 and 22°C); 0.000955 s-1 for ATP (isoform PI5P4Kbeta, at pH 7.4 and 22°C); 0.0105 s-1 for ATP (isoform PI5P4Kalpha, at pH 7.4 and 22°C)
Localisation: nucleus; nucleus (isoform PI5P4Kbeta)
Variants: D280K (inactive)
Subunits: x * 47000, calculated from amino acid sequence
Molecular weight: 47000 Da (x * 47000, calculated from amino acid sequence)

Clarke, J.H.; Giudici, M.L.; Burke, J.E.; Williams, R.L.; Maloney, D.J.; Marugan, J.; Irvine, R.F. The function of phosphatidylinositol 5-phosphate 4-kinase gamma (PI5P4Kgamma) explored using a specific inhibitor that targets the PI5P-binding site (2015), Biochem. J., 466, 359-367.
Organisms: Mus musculus
Natural substrates and products: ATP + 1-phosphatidyl-1D-myo-inositol 5-phosphate -> ADP + 1-phosphatidyl-1D-myo-inositol 4,5-bisphosphate
Inhibitors (-): NIH-12848 (full designation NCGC00012848-02, specific inhibitor of isoform PI5P4Kgamma, does not inhibit the alpha and beta PI5P4K isoforms at concentrations up to 0.1 mM; inhibitor of isoform PI5P4Kgamma only)
IC50: 0.001 mM for NIH-12848 (at pH 7.5 and 30°C); 0.001 mM for NIH-12848 (at 22°C, pH not specified in the publication)
Expression: up-regulated (the expression of isoform PI5P4Kgamma increases when the cells grow to confluence and polarize)
Source tissue: cortical collecting duct cell; kidney cortical collecting duct cell
Cloning: expressed in Escherichia coli BL21(DE3) cells
Purification: glutathione Sepharose column chromatography; glutathione Sepharose column chromatography, and gel filtration

Enzyme: EC 2.7.1.149: 1-phosphatidylinositol-5-phosphate 4-kinase.
Class: Transferases > Transferring phosphorus-containing groups > Phosphotransferases with an alcohol group as acceptor
Synonyms: 1-phosphatidylinositol-4-phosphate 5-kinase, 1-phosphatidylinositol-4-phosphate kinase, 1-phosphatidylinositol-5-phosphate 4-kinase, Diphosphoinositide kinase, phosphatidylinositol 5-phosphate 4-kinase, phosphatidylinositol phosphate kinase II gamma, phosphatidylinositol-5-phosphate 4-kinase type II, phosphatidylinositol-5-phosphate 4-kinase type II beta, PI-5-phosphate 4-kinase type II, PI5P 4-kinase, PI5P4K, PI5P4Kalpha, PIP(4)K, PIP4K, PIP4K II, PIP4Kalpha, PIP4Kbeta, PIP4Kgamma, PIP5KII-alpha, PIP5KIII, PIPKII, PIPKIIalpha, PIPKIIbeta, PIPkinIIbeta, PtdIns(4)P-5-kinase B isoform, PtdIns(4)P-5-kinase C isoform, PtdIns5P 4-kinase, PtdIns5P-4-kinase, type II alpha phosphatidylinositol-5-phosphate 4-kinase, type II kinase, type II PI-5-P 4-kinase, type II PIP kinase, type IIbeta phosphatidylinositol 5-phosphate 4-kinase, type IIbeta PIPkin
KEGG pathways: Inositol phosphate metabolism
MetaCyc pathways: 3-phosphoinositide biosynthesis; D-myo-inositol (1,4,5)-trisphosphate biosynthesis; D-myo-inositol-5-phosphate metabolism
Itoh 1998, Protein: enzyme form PIPKIIgamma
Carricaburu 2003, Protein: isozyme PIP4K IIbeta
Carricaburu 2003, Names used: phosphatidylinositol-5-phosphate 4-kinase type II; PI-5-phosphate 4-kinase type II; PIP4K II; type II PI-5-P 4-kinase
Clarke 2008, Protein: PIP4K2C (Q8TBX8) [Homo sapiens]; Pip4k2c (Q91XU3) [Mus musculus]
Clarke 2008, Names used: 1-phosphatidylinositol-5-phosphate 4-kinase [Mus musculus, Homo sapiens]; phosphatidylinositol phosphate kinase II gamma [Mus musculus, Homo sapiens]; PIP4K [Mus musculus, Homo sapiens]; PIP4Kgamma (isoform) [Mus musculus, Homo sapiens]; PtdIns5P 4-kinase [Mus musculus, Homo sapiens]
Richardson 2007, Protein: Site-directed mutagenesis is performed on the human type IIbeta PIPkin cloned into pEGFP-C1 using QuikChange mutagenesis method, to introduce an Glu300Asp amino acid substitution into the human nuclear localisation sequence producing the equivalent chicken sequence 289-DRAEQEEMEVE(E300D)RAEDEE-306 [Gallus gallus]; PIP4K2B (P78356) (Site-directed mutagenesis is performed on the human type IIbeta PIPkin cloned into pEGFP-C1 using QuikChange mutagenesis method, to introduce an Glu300Asp amino acid substitution into the human nuclear localisation sequence producing the equivalent chicken sequence 289-DRAEQEEMEVE(E300D)RAEDEE-306) [Homo sapiens]
Richardson 2007, Names used: PIPkinIIbeta [Gallus gallus, Homo sapiens]; type IIbeta phosphatidylinositol 5-phosphate 4-kinase [Gallus gallus, Homo sapiens]; type IIbeta PIPkin [Gallus gallus, Homo sapiens]
Clarke 2012, Names used: phosphatidylinositol 5-phosphate 4-kinase; PI5P4K; PI5P4Kalpha
Kouchi 2011, Names used: phosphatidylinositol-5-phosphate 4-kinase type II beta; PIPKIIbeta
Bultsma 2010, Names used: PIP4K [Homo sapiens, Rattus norvegicus]; PIP4Kalpha [Homo sapiens, Rattus norvegicus]; PIP4Kbeta [Homo sapiens, Rattus norvegicus]; PtdIns5P-4-kinase [Homo sapiens, Rattus norvegicus]
Huang 2011, Names used: PIPKIIalpha [Mus musculus, Rattus norvegicus]; type II alpha phosphatidylinositol-5-phosphate 4-kinase [Mus musculus, Rattus norvegicus]
Davis 2013, Names used: phosphatidylinositol 5-phosphate 4-kinase; PI5P 4-kinase; PI5P4K; PI5P4Kalpha; type II kinase
Bulley 2015, Names used: phosphatidylinositol 5-phosphate 4-kinase; PI5P4Kalpha (isoform); PI5P4Kbeta (isoform); PI5P4Kgamma (isoform)
Voss 2014, Protein: PIP4K2B (P78356)
Voss 2014, Names used: phosphatidylinositol-5-phosphate 4-kinase, type II, beta (isoform); PIP5K2B
Clarke 2013, Protein: PIP4K2A (P48426), PIP4K2B (P78356), PIP4K2C (Q8TBX8)
Clarke 2013, Names used: phosphatidylinositol 5-phosphate 4-kinase; PI5P4Kalpha; PI5P4Kalpha (isoform); PI5P4Kbeta; PI5P4Kbeta (isoform); PI5P4Kgamma; PI5P4Kgamma (isoform); PtdIns5P 4-kinase; PtdIns5P4-kinase
Clarke 2015, Names used: phosphatidylinositol 5-phosphate 4-kinase; phosphatidylinositol 5-phosphate 4-kinase gamma; PI5P4Kgamma; PI5P4Kgamma (isoform)